Pathway: L-kynurenine degradation
Organism: Bacillus cytotoxicus (strain DSM 22905 / CIP 110041 / 391-98 / NVH 391-98)

Class: Amino-acid degradation

Sub-pathway: L-alanine and anthranilate from L-kynurenine
Step 1 of 1: Kynureninase, gene kynU (Bcer98_1903), UniProt A7GPY3, EC 3.7.1.3
  L-kynurenine + H2O = anthranilate + L-alanine + H(+) [RHEA:16813]
  3-hydroxy-L-kynurenine + H2O = 3-hydroxyanthranilate + L-alanine + H(+) [RHEA:25143]
  Cofactors: pyridoxal 5'-phosphate
  Evidence for the pathway: by sequence model
